CCT6A (Homo sapiens): relations recorded in Comparative Toxicogenomics Database
Gene-to-gene relations here were derived automatically, often by joining two papers through a shared chemical. They need not mean that one gene acts on the other.

CCT6A has its expression controlled by PIK3CA [PMID 20453058].
CCT6A has its state changed by FLOT1 [PMID 22669515, 25895662]; FLOT2 [PMID 22669515, 25895662].
CCT6A is affected by (-)-epigallocatechin 3-gallate [PMID 31195006]; 2-amino-14,16-dimethyloctadecan-3-ol [PMID 32044396]; 4,4'-sulfonyldiphenol [PMID 34186270]; Arsenic Trioxide [PMID 19364129]; Bisphenol B [PMID 34186270]; CD437 [PMID 12958071]; Cuprizon [PMID 34122009]; FR900359 [PMID 37730182]; Zinc deficiency [PMID 18593933]; acrolein [PMID 32699268]; acrylamide [PMID 28959563, 32763439]; all-trans-retinoic acid [PMID 33167477]; alpha-pinene [PMID 32699268]; aminoglutethimide [PMID 26102013]; benzatropine [PMID 34122009]; benzo[a]pyrene [PMID 27901495]; bisphenol A [PMID 29275510, 34186270]; bisphenol F [PMID 34186270]; caffeine [PMID 35688186]; calcium dichloride [PMID 25824407]; cannabidiol [PMID 34122009]; cisplatin [PMID 27594783]; copper(II) oxide [PMID 25470785]; cyclosporin A [PMID 20106945]; deguelin [PMID 33512557].
CCT6A is affected by dicrotophos [PMID 28302478]; disodium selenite [PMID 18175754]; ethyl methanesulfonate [PMID 23649840]; hydrogen peroxide [PMID 20044591]; irinotecan [PMID 18927307]; ivermectin [PMID 32959892]; lead(0) [PMID 28903495]; lithocholic acid [PMID 21224350]; megestrol acetate [PMID 16939895]; methyl methanesulfonate [PMID 23649840]; ozone [PMID 32699268]; paracetamol [PMID 21420995]; ribonucleotide; rotenone [PMID 33512557]; silicon dioxide [PMID 25895662]; sodium arsenite [PMID 30528433]; tunicamycin [PMID 29453283]; volatile organic compound [PMID 32699268].